# ScrR - Enterobacteriales

Organism: Enterobacteriales
Source: RegPrecise 3
Regulator type: Transcription factor
Regulation mode: repressor
Genomes: Erwinia carotovora subsp. atroseptica SCRI1043 (5 genes); Klebsiella pneumoniae subsp. pneumoniae MGH 78578 (5 genes); Citrobacter koseri ATCC BAA-895 (5 genes); Serratia proteamaculans 568 (5 genes); Enterobacter sp. 638 (5 genes); Erwinia amylovora ATCC 49946 (5 genes)
Most common sites: TAGCTAAACCGATTCTTCTA, AAGAAAAACCGGTTTAGCAA, TTCTTAAACCGGTTTAGCAA, CAACTAAACCGGTTTAGCAA, GAGCTAAACCGGTTTAATAA, TTGTTAAACCGGTTTAGCAA

Regulated gene orthologs, most conserved first:
- scrK (Fructokinase (EC 2.7.1.4)): 6 of 6 genomes (ECA0364, KPN_00516, CKO_02947, Spro_4203, Ent638_2019, EAM_1598)
- scrY (Putative sucrose porin): 6 of 6 genomes (ECA0363, KPN_00515, CKO_02946, Spro_4204, Ent638_2020, EAM_1597)
- scrA (PTS system sucrose-specific EIIBC component, EC=2.7.1.69): 6 of 6 genomes (ECA0362, KPN_00514, CKO_02945, Spro_4205, Ent638_2021, EAM_1596)
- scrB (Sucrose-6-phosphate hydrolase (sucrase) EC=3.2.1.26): 6 of 6 genomes (ECA0361, KPN_00513, CKO_02944, Spro_4206, Ent638_2022, EAM_1595)
- scrR (Sucrose operon repressor ScrR, LacI family): 6 of 6 genomes (ECA0360, KPN_00512, CKO_02943, Spro_4207, Ent638_2023, EAM_1594)

Biological process: Sucrose utilization
Effector: Sucrose-6-phosphate
Regulator family: LacI
